Rab3gap1 (MGI:MGI:2445001)
Organism: Mus musculus
Type: Gene Ontology causal activity model

Annotated activities:
- Rab3gap1 has GTPase activator activity [PMID 16923123]
- Rab3gap1 acts causally upstream of or within lipid droplet organization [PMID 24239381]